Reaction: N8,N'8-Citryl-bis(spermidine) + 3,4-Dihydroxybenzoyl-[aryl-carrier protein] <=> N1-(3,4-Dihydroxybenzoyl)-N8,N'8-citryl-bis(spermidine) + Aryl-carrier protein
KEGG reaction R12600

Equation
N8,N'8-Citryl-bis(spermidine) + 3,4-Dihydroxybenzoyl-[aryl-carrier protein] <=> N1-(3,4-Dihydroxybenzoyl)-N8,N'8-citryl-bis(spermidine) + Aryl-carrier protein

Compounds
Aryl-carrier protein (C20665, HSR)
3,4-Dihydroxybenzoyl-[aryl-carrier protein] (C20883, C7H5O3SR)
N8,N'8-Citryl-bis(spermidine) (C22004, C20H42N6O5)
N1-(3,4-Dihydroxybenzoyl)-N8,N'8-citryl-bis(spermidine) (C22069, C27H46N6O8)

Pathways
Biosynthesis of various siderophores (map00975)
Metabolic pathways (map01100)
Biosynthesis of secondary metabolites (map01110)

Modules
Petrobactin biosynthesis, spermidine => petrobactin (M01060)

Orthologs
petrobactin synthase (asbE, K24112)

Cross-references
RHEA: 64027

References
Oves-Costales D et al. Petrobactin biosynthesis: AsbB catalyzes condensation of spermidine with N8-citryl-spermidine and its N1-(3,4-dihydroxybenzoyl) derivative. Chem Commun (Camb) 4034-6 (2008) PMID:18758617
